# FLT3-FLT3LG complex

Organism: Homo sapiens
Source: CORUM
Cell line: in vitro
Purification: x-ray crystallography
Reference: PMID 21389326

The hematopoietic receptor Fms-like tyrosine kinase receptor 3 (FLT3) is activated on HSCs and early myeloid and lymphoid progenitors by its cognate ligand (FLT3LG; FLT3L), to initiate downstream signaling via the phosphatidylinositol 3-kinase/AKT and the Ras/Raf/extracellular signal-regulated kinase pathways. The FLT3 ligand (FLT3LG; FLT3L) is active as dimer and binding of FLT3LG to the receptor FLT3 induces the dimerisation of the receptor (PMID: 21389326; 34896257). FLT3-ITD homodimerization is ligand-independent resulting in constitutive activation of FLT3. The activity of FLT3-ITD is stimulated even further by FLT3LG binding. If co-transfected with wild type (WT)-FLT3, a heterodimer consisting of WT-FLT3 and FLT3-ITD is formed.(PMID: 11971190; 9737679).

Subunits (2):
- FLT3 (fms related receptor tyrosine kinase 3): Receptor-type tyrosine-protein kinase FLT3; 2 copies
- FLT3LG (fms related receptor tyrosine kinase 3 ligand): Fms-related tyrosine kinase 3 ligand; 2 copies

Synonyms: FLT3-FLT3L complex
Functions: cell surface receptor protein tyrosine kinase signaling pathway; cytokine-mediated signaling pathway; dendritic cell homeostasis; regulation of hematopoietic progenitor cell differentiation
Disease: Internal tandem duplications of the FLT3 gene are associated with acute myeloid leukemia and poor prognosis (PMID: 34896257).
Drugs: Binding of the ligand FLT3LG to its receptor FLT3 causes FLT3 to dimerize, leading to conformational changes that facilitate ATP binding and result in autophosphorylation and activation of FLT3 (PMID: 17761721). Midostaurin (PKC412) inhibited ligand-dependent activation of wild-type FLT3 receptor in Ba/F3 cells and prevented progressive leukemia in Balb/c mice transplanted with marrow transduced with a FLT3-ITD-expressing retrovirus (PMID: 12124173). Sorafenib blocked ligand dependent FLT3-mediated tyrosine autophosphorylation in HEK293 cells transfected with FLT3-WT or FLT3-ITD, in leukemic cell lines MV4-11 and EOL-1, sorafenib treatment resulted in decreased cell proliferation and inhibition of FLT3 signaling (PMID: 17205056). Sunitinib (SU011248) is a tyrosine kinase inhibitor with potent antiangiogenic and antitumor activity (PMID: 17327610). Sunitinib was demonstrated to inhibit ligand-induced FLT3 phosphorylation in RS4;11 or OSAML5 AML cells (PMID: 12531805). Besides FLT3 sunitinib inhibits other tyrosine kinases including, vascular endothelial growth factor receptors (VEGFRs), platelet-derived growth factor receptors (PDGFRs), stem cell factor receptor (KIT), colony-stimulating factor 1 (CSF-1R), and glial cell-line derived neurotrophic factor receptor (RET) (PMID: 17761721). Treatment of the leukemic cell lines RS 4;11 (with WT-FLT3) or MV 4-11 (with FLT3-ITD mutation) with semaxanib (SU5416) inhibited ligand-dependent autophosphorylation of the receptor FLT3, demonstrating that semaxanib inhibits FLT3 tyrosine kinase activity of both wild-type and ITD-mutant isoforms (PMID: 12351406).
